# GPR50-TGFBR1 complex

Organism: Homo sapiens
Source: CORUM
Cell line: MDA-MB231 cells
Purification: coimmunoprecipitation
Reference: PMID 29572483

GPR50 induces canonical and non-canonical TbetaRI signaling. GPR50 interferes with FKBP12 binding to TbetaRI. GPR50 activates TbetaRI signaling in the absence of TbetaRII (PMID: 29572483).

Subunits (2):
- GPR50 (G protein-coupled receptor 50): Melatonin-related receptor
- TGFBR1 (transforming growth factor beta receptor 1): TGF-beta receptor type-1

Functions: G protein-coupled receptor signaling pathway; cellular response to transforming growth factor beta stimulus
